Pathway figure: Bacillus subtilis fermentation pathways
Paper: Metabolic Engineering of Bacillus subtilis for Ethanol Production: Lactate Dehydrogenase Plays a Key Role in Fermentative Metabolism . Susana Romero, et al. Appl Environ Microbiol. 2007 Aug;73(16):5190-5198. PMC1950962, F1

Caption: Bacillus subtilis fermentation pathways. The heterologous pathway used in this study is highlighted with a dashed-line ellipse. PDC and ADHII are from Z. mobilis. ALDC, acetolactate decarboxylase; AR, acetoin reductase; PDH, pyruvate dehydrogenase; CoA, coenzyme A; ALDH, acetaldehyde dehydrogenase; PTA, phosphotransacetylase; ACK, acetate kinase. (Modified from references and with permission.)
